NOP7 (SGD:S000003335)
GO-CAM causal activity model. Organism: Saccharomyces cerevisiae S288C.

Annotated activities:
- NOP7 has mRNA binding [PMID 23222640]
- NOP7 has rRNA binding; part of maturation of SSU-rRNA from tricistronic rRNA transcript (SSU-rRNA, 5.8S rRNA, LSU-rRNA) (part of ribosomal large subunit biogenesis) [PMID 12837249, PMID 27643814]
Other statements:
- NOP7 (located in nucleolus) [PMID 10684247]
- NOP7 (located in nucleus) [PMID 10684247]
- NOP7 (part of PeBoW complex) [PMID 16287855]
- NOP7 (part of preribosome, large subunit precursor) [PMID 11583614]